# Met (met proto-oncogene, receptor tyrosine kinase)

Organism: Mus musculus
Source: Phospho.ELM

Substrates and sites (2):
- Gab1 (growth factor receptor bound protein 2-associated protein 1): Y285 PSSTEADGELYTFNTPSGTAG; Y307 ETQMRHVSISYDIPPTPGNTY; Y373 PRTASDTDSSYCIPPPAGMTP; Y407 LRKDASSQDCYDIPRTFPSDR; Y448 GVSGEELDENYVPMNPNSPPR; Y473 SFTEPIQEPNYVPMTPGTFDF; Y590 SSDSHDSEENYVPMNPNLSGE; Y628 NKPKGDKQVEYLDLDLDSGKS; Y660 GSSMADERVDYVVVDQQKTLA; PMID 10734310
- P16056: Y1228 VADFGLARDMYDKEYYSVHNK; Y1232 GLARDMYDKEYYSVHNKTGAK; Y1233 LARDMYDKEYYSVHNKTGAKL; PMID 8302603, 1655790
